HMGCR: innate immunity interactions
Curated in InnateDB. Organism: Homo sapiens.

STARD13 interacts with HMGCR (physical association). two hybrid, PMID 14697242